Organism: Shewanella oneidensis MR-1
Source: CollecTF

Activated targets (4):
- SO_1214: site TTGAAATTAAACTCCAA at NC_004347.2:1260775-1260791, Comparative genomics search, EMSA, Multiple sequence alignment (MSA), qRT-PCR [RNA], PMID 21849503
- SO_2347: site CTCTAATAAAATTACAG at NC_004347.2:2454935-2454951, Comparative genomics search, EMSA, Multiple sequence alignment (MSA), qRT-PCR [RNA], PMID 21849503
- SO_2644: site TAGTAATAAAATTACAA at NC_004347.2:2782334-2782350, Comparative genomics search, EMSA, Fluorescence anisotropy, Multiple sequence alignment (MSA), qRT-PCR [RNA], PMID 21849503
- SO_4557: site CTGTAAATTTTTTACAG at NC_004347.2:4755366-4755382, Comparative genomics search, EMSA, Multiple sequence alignment (MSA), qRT-PCR [RNA], PMID 21849503

Repressed targets (20):
Operon SO_0902 to SO_0907
  - SO_0902: site TTGTTATAAAACTACAT at NC_004347.2:928749-928765, Comparative genomics search, EMSA, Multiple sequence alignment (MSA), qRT-PCR [RNA], PMID 21849503
  - SO_0903
  - SO_0904
  - SO_0905
  - SO_0906
  - SO_0907
Operon SO_1218 to SO_1221
  - SO_1218: site TTGTAATATTGCTACAG at NC_004347.2:1264667-1264683, Comparative genomics search, EMSA, Multiple sequence alignment (MSA), qRT-PCR [RNA], PMID 21849503
  - SO_1219
  - SO_1221
- SO_1902: site TGGTAATTAAGTTACAA at NC_004347.2:2001967-2001983, Comparative genomics search, EMSA, Fluorescence anisotropy, Multiple sequence alignment (MSA), qRT-PCR [RNA], PMID 21849503
- SO_2345: site TGGTAATTTTACTACCA at NC_004347.2:2453841-2453857, Comparative genomics search, EMSA, Fluorescence anisotropy, Multiple sequence alignment (MSA), qRT-PCR [RNA], PMID 21849503
Operon SO_2489 to SO_2486
  - SO_2489: site CTGTTGTTATATTACAA at NC_004347.2:2612651-2612667, Comparative genomics search, EMSA, Fluorescence anisotropy, Multiple sequence alignment (MSA), qRT-PCR [RNA], PMID 21849503
  - SO_2488
  - SO_2487
  - SO_2486
- SO_2491: site TTGTAACTTTACTACAT at NC_004347.2:2613864-2613880, Comparative genomics search, EMSA, Multiple sequence alignment (MSA), qRT-PCR [RNA], PMID 21849503
- SO_2791: site CTGTAACAAAATTACTA at NC_004347.2:2913731-2913747, Comparative genomics search, EMSA, Multiple sequence alignment (MSA), qRT-PCR [RNA], PMID 21849503
- SO_3542: site TTGTAAGAAAATTACAA at NC_004347.2:3696433-3696449, Comparative genomics search, EMSA, Fluorescence anisotropy, Multiple sequence alignment (MSA), qRT-PCR [RNA], PMID 21849503
Operon SO_3546 to SO_3547
  - SO_3546: site TTGTAATTTTTTTACAT at NC_004347.2:3703007-3703023, Comparative genomics search, EMSA, Fluorescence anisotropy, Multiple sequence alignment (MSA), qRT-PCR [RNA], PMID 21849503
  - SO_3547

Regulon: HexR regulon
Regulator gene: Q8EE97
